Organism: Pseudomonas aeruginosa PAO1
Location: Outer Membrane Vesicle
General function: translational elongation, translation
Specific function: GTPase activity, translation elongation factor activity, GTP binding

Gene Ontology
Component: intracellular
Function: GTPase activity; translation elongation factor activity; GTP binding
Process: translational elongation; translation

Protein: elongation factor Tu (tufB, PA4277)